NGFR-PDE4B complex
Homo sapiens, CORUM

All PDE4 isoforms co-immunoprecipitate with CD271/NGFR in myofibroblasts hereby enhancing cAMP degradation. The CD271-dependent down-regulation of cAMP results in a decrease in extracellular proteolytic activity. The PDE4/CD271 complex may be important in modulating fibroblast functions (PMID: 26806620).

Synonyms: CD271-PDE4B complex
Functions: regulation of cAMP-mediated signaling
Disease: PDE4 play an important role in psoriasis (PMID: 26806620).
Drugs: Apremilast inhibits apoptosis induced by beta-amyloid, a CD271 ligand, in myofibroblasts (PMID: 26806620). Amlexanox is recognized as a non-selective inhibitor of PDE4B (PMID: 38631990).
Cell line: human skin fibroblasts
Purification: coimmunoprecipitation; western blot
Reference: PMID 26806620

Subunits (2):
- NGFR (nerve growth factor receptor): Tumor necrosis factor receptor superfamily member 16
- PDE4B (phosphodiesterase 4B): 3',5'-cyclic-AMP phosphodiesterase 4B
